# NRD complex (Nucleosome remodeling and deacetylation complex)

Organism: Homo sapiens

## Subunits
Lysine-specific histone demethylase 1A (KDM1A, UniProt O60341), EC 1.-.-.-. Histone demethylase that demethylates both 'Lys-4' (H3K4me) and 'Lys-9' (H3K9me) of histone H3, thereby acting as a coactivator or a corepressor, depending on the context. Acts by oxidizing the substrate by FAD to generate the corresponding imine that is subsequently hydrolyzed. Acts as a corepressor by mediating demethylation of H3K4me, a specific tag for epigenetic transcriptional activation. Demethylates both mono- (H3K4me1) and di-methylated (H3K4me2) H3K4me. May play a role in the repression of neuronal genes. Alone, it is unable to demethylate H3K4me on nucleosomes and requires the presence of RCOR1/CoREST to achieve such activity. Also acts as a coactivator of androgen receptor (ANDR)-dependent transcription, by being recruited to ANDR target genes and mediating demethylation of H3K9me, a specific tag for epigenetic transcriptional repression. The presence of PRKCB in ANDR-containing complexes, which mediates phosphorylation of 'Thr- 6' of histone H3 (H3T6ph), a specific tag that prevents demethylation H3K4me, prevents H3K4me demethylase activity of KDM1A. Demethylates di-methylated 'Lys-370' of p53/TP53 which prevents interaction of p53/TP53 with TP53BP1 and represses p53/TP53-mediated transcriptional activation. Demethylates and stabilizes the DNA methylase DNMT1. Required for gastrulation during embryogenesis
Chromodomain-helicase-DNA-binding protein 3 (CHD3, UniProt Q12873), EC 3.6.4.12. Component of the histone deacetylase NuRD complex which participates in the remodeling of chromatin by deacetylating histones. Required for anchoring centrosomal pericentrin in both interphase and mitosis, for spindle organization and centrosome integrity.
Chromodomain-helicase-DNA-binding protein 4 (CHD4, UniProt Q14839), EC 3.6.4.12. Component of the histone deacetylase NuRD complex which participates in the remodeling of chromatin by deacetylating histones.
Histone deacetylase 1 (HDAC1, UniProt Q13547), EC 3.5.1.98. Responsible for the deacetylation of lysine residues on the N-terminal part of the core histones (H2A, H2B, H3 and H4). Histone deacetylation gives a tag for epigenetic repression and plays an important role in transcriptional regulation, cell cycle progression and developmental events. Histone deacetylases act via the formation of large multiprotein complexes. Deacetylates SP proteins, SP1 and SP3, and regulates their function. Component of the BRG1-RB1-HDAC1 complex, which negatively regulates the CREST-mediated transcription in resting neurons. Upon calcium stimulation, HDAC1 is released from the complex and CREBBP is recruited, which facilitates transcriptional activation. Deacetylates TSHZ3 and regulates its transcriptional repressor activity. Deacetylates 'Lys-310' in RELA and thereby inhibits the transcriptional activity of NF-kappa-B. Deacetylates NR1D2 and abrogates the effect of KAT5-mediated relieving of NR1D2 transcription repression activity. Component of a RCOR/GFI/KDM1A/HDAC complex that suppresses, via histone deacetylase (HDAC) recruitment, a number of genes implicated in multilineage blood cell development. Involved in CIART-mediated transcriptional repression of the circadian transcriptional activator: CLOCK-ARNTL/BMAL1 heterodimer. Required for the transcriptional repression of circadian target genes, such as PER1, mediated by the large PER complex or CRY1 through histone deacetylation.
Histone deacetylase 2 (HDAC2, UniProt Q92769), EC 3.5.1.98. Forms transcriptional repressor complexes by associating with MAD, SIN3, YY1 and N-COR. Interacts in the late S-phase of DNA-replication with DNMT1 in the other transcriptional repressor complex composed of DNMT1, DMAP1, PCNA, CAF1. Deacetylates TSHZ3 and regulates its transcriptional repressor activity
Metastasis-associated protein MTA1 (MTA1, UniProt Q13330). Transcriptional coregulator which can act as both a transcriptional corepressor and coactivator. As a part of the histone-deacetylase multiprotein complex (NuRD), regulates transcription of its targets by modifying the acetylation status of the target chromatin and cofactor accessibility to the target DNA. In conjunction with other components of NuRD, acts as a transcriptional corepressor of BRCA1, ESR1, TFF1 and CDKN1A. Acts as a transcriptional coactivator of BCAS3, PAX5 and SUMO2, independent of the NuRD complex. Stimulates the expression of WNT1 by inhibiting the expression of its transcriptional corepressor SIX3. Plays a role in the inflammatory responses, both as a target and as a component of the NF-kappa-B signaling and regulates a subset of proinflammatory cytokines such as IL1B, MIP2, and TNF. Regulates p53-dependent and -independent DNA repair processes following genotoxic stress. Regulates the stability and function of p53/TP53 by inhibiting its ubiquitination by COP1 and MDM2 thereby regulating the p53-dependent DNA repair. Plays an important role in tumorigenesis, tumor invasion, and metastasis. Involved in the epigenetic regulation of ESR1 expression in breast cancer in a TFAP2C, IFI16 and HDAC4/5/6-dependent manner. Plays a role in the regulation of the circadian clock and is essential for the generation and maintenance of circadian rhythms under constant light and for normal entrainment of behavior to light-dark (LD) cycles. Positively regulates the CLOCK-ARNTL/BMAL1 heterodimer mediated transcriptional activation of its own transcription and the transcription of CRY1. Regulates deacetylation of ARNTL/BMAL1 by regulating SIRT1 expression, resulting in derepressing CRY1-mediated transcription repression. Isoform Short binds to ESR1 and sequesters it in the cytoplasm and enhances its non-genomic responses.
Histone-binding protein RBBP4 (RBBP4, UniProt Q09028). Core histone-binding subunit that may target chromatin assembly factors, chromatin remodeling factors and histone deacetylases to their histone substrates in a manner that is regulated by nucleosomal DNA. Component of several complexes which regulate chromatin metabolism. These include the chromatin assembly factor 1 (CAF-1) complex, which is required for chromatin assembly following DNA replication and DNA repair; the core histone deacetylase (HDAC) complex, which promotes histone deacetylation and consequent transcriptional repression; the nucleosome remodeling and histone deacetylase complex (the NuRD complex), which promotes transcriptional repression by histone deacetylation and nucleosome remodeling; the PRC2/EED-EZH2 complex, which promotes repression of homeotic genes during development; and the NURF (nucleosome remodeling factor) complex.